MNXR202629: reaction in the MetaNetX namespace

Reaction: glycine (MNXM29) + 5-(3,3-dimethylguanidino)-2-oxopentanoate (MNXM814631) = N(omega),N(omega)-dimethyl-L-arginine (MNXM4046) + glyoxylate (MNXM69)
Mass and charge balanced.
Compounds:
- glycine (MNXM29; chebi:57305), C2H5NO2, charge 0, SMILES [NH3+]CC(=O)[O-]
- 5-(3,3-dimethylguanidino)-2-oxopentanoate (MNXM814631; chebi:197301), C8H15N3O3, charge 0, SMILES CN(C)C(=[NH2+])NCCCC(=O)C(=O)[O-]
- N(omega),N(omega)-dimethyl-L-arginine (MNXM4046; chebi:58326), C8H19N4O2, charge 1, SMILES CN(C)C(=[NH2+])NCCC[C@H]([NH3+])C(=O)[O-]
- glyoxylate (MNXM69; chebi:36655), C2HO3, charge -1, SMILES O=CC(=O)[O-]

The same reaction in each source database:
- Rhea 77311: N(omega),N(omega)-dimethyl-L-arginine + glyoxylate = 5-(3,3-dimethylguanidino)-2-oxopentanoate + glycine
